p32-CBF-DNA complex

Organism: Homo sapiens

Subunits
Complement component 1 Q subcomponent-binding protein, mitochondrial (C1QBP, UniProt Q07021). Is believed to be a multifunctional and multicompartmental protein involved in inflammation and infection processes, ribosome biogenesis, regulation of apoptosis, transcriptional regulation and pre-mRNA splicing. At the cell surface is thought to act as an endothelial receptor for plasma proteins of the complement and kallikrein-kinin cascades. Putative receptor for C1q; specifically binds to the globular "heads" of C1q thus inhibiting C1; may perform the receptor function through a complex with C1qR/CD93. In complex with cytokeratin-1/KRT1 is a high affinity receptor for kininogen-1/HMWK. Can also bind other plasma proteins, such as coagulation factor XII leading to its autoactivation. May function to bind initially fluid kininogen-1 to the cell membrane. The secreted form may enhance both extrinsic and intrinsic coagulation pathways. It is postulated that the cell surface form requires docking with transmembrane proteins for downstream signaling which might be specific for a cell-type or response. By acting as C1q receptor is involved in chemotaxis of immature dendritic cells and neutrophils and is proposed to signal through CD209/DC-SIGN on immature dendritic cells, through integrin alpha-4/beta-1 during trophoblast invasion of the decidua, and through integrin beta-1 during endothelial cell adhesion and spreading. Signaling involved in inhibition of innate immune response is implicating the PI3K-AKT/PKB pathway. In mitochondrial translation may be involved in formation of functional 55S mitoribosomes; the function seems to involve its RNA-binding activity. May be involved in the nucleolar ribosome maturation process; the function may involve the exchange of FBL for RRP1 in the association with pre-ribosome particles. Involved in regulation of RNA splicing by inhibiting the RNA-binding capacity of SRSF1 and its phosphorylation. Is required for the nuclear translocation of splicing factor U2AF1L4. Involved in regulation of CDKN2A- and HRK-mediated apoptosis. Stabilizes mitochondrial CDKN2A isoform smARF. May be involved in regulation of FOXC1 transcriptional activity and NFY/CCAAT-binding factor complex-mediated transcription. In infection processes acts as an attachment site for microbial proteins, including Listeria monocytogenes internalin B and Staphylococcus aureus protein A. May play a role in antibacterial defense as it can bind to cell surface hyaluronan and inhibit Streptococcus pneumoniae hyaluronate lyase. Involved in replication of Rubella virus. May be involved in modulation of the immune response; ligation by HCV core protein is resulting in suppresion of interleukin-12 production in monocyte-derived dendritic cells. Involved in regulation of antiviral response by inhibiting DDX58- and IFIH1-mediated signaling pathways probably involving its association with MAVS after viral infection. Involved in HIV-1 replication, presumably by contributing to splicing of viral RNA.
Nuclear transcription factor Y subunit alpha (NFYA, UniProt P23511). Component of the sequence-specific heterotrimeric transcription factor (NF-Y) which specifically recognizes a 5'-CCAAT-3' box motif found in the promoters of its target genes. NF-Y can function as both an activator and a repressor, depending on its interacting cofactors. NF-YA positively regulates the transcription of the core clock component ARNTL/BMAL1.
Nuclear transcription factor Y subunit beta (NFYB, UniProt P25208). Component of the sequence-specific heterotrimeric transcription factor (NF-Y) which specifically recognizes a 5'-CCAAT-3' box motif found in the promoters of its target genes. NF-Y can function as both an activator and a repressor, depending on its interacting cofactors.
Nuclear transcription factor Y subunit gamma (NFYC, UniProt Q13952). Component of the sequence-specific heterotrimeric transcription factor (NF-Y) which specifically recognizes a 5'-CCAAT-3' box motif found in the promoters of its target genes. NF-Y can function as both an activator and a repressor, depending on its interacting cofactors.